A pathway in Pan troglodytes.


Also drawn, without a connecting line: (RORC, RORA, ROR1); (ESRRA, ESRRB); (ESR2, ESR1); (PPARD, PPARG, PPARA); (RARB, RARG, RARA); (NR1H2, NR1H3); (NR4A2, NR4A1); (THRB, THRA); (NR5A2, NR5A1 (NR6A1)); (VDR, NR1I2, NR1I3); (NR2F2, NR2F1, NR2F6 (LOC748739)); (RXRB, RXRG, RXRA); NR1D2; NR0B1; HNF4A; NR2C2; NR2E1; NR3C1; PGR; AR

Genes and proteins (38): RXRB, ESRRA, RARB, NR3C1, NR5A2, NR2C2, RARG, NR4A2, AR, PGR, NR2E1, NR2F2, VDR, NR6A1, THRB, NR1D2, THRA, RORC, RXRG, RORA, PPARD, NR2F1, PPARG, ROR1, NR0B1, NR4A1, RXRA, ESR2, NR1H2, NR1H3, RARA, ESR1, NR1I2, LOC748739, PPARA, HNF4A, ESRRB, NR1I3

Pathway name: Nuclear receptors
Pan troglodytes pathway, WikiPathways WP950
This pathway was inferred from Homo sapiens pathway WP170(r21037)] with a 85% conversion rate.
Classified as: transcription factor mediated signaling pathway

Nuclear receptors are a class of proteins found within the interior of cells that are responsible for sensing the presence of steroid and thyroid hormones and certain other molecules. In response, these receptors work in concert with other proteins to regulate the expression of specific genes thereby controlling the development, homeostasis, and metabolism of the organism. Nuclear receptors have the ability to directly bind to DNA and regulate the expression of adjacent genes, hence these receptors are classified as transcription factors. The regulation of gene expression by nuclear receptors only happens when a liganda molecule which affects the receptor's behavioris present. More specifically, ligand binding to a nuclear receptor results in a conformational change in the receptor which in turn activates the receptor resulting in up-regulation of gene expression. A unique property of nuclear receptors which differentiate them from other classes of receptors is their ability to directly interact with and control the expression of genomic DNA. Consequently nuclear receptors play key roles in both embryonic development and adult homeostasis.
Source: Wikipedia

Diagram labels: NR1 SUPERFAMILY; NR0 SUPERFAMILY; Thyroid Receptor; Retinoic Acid Receptor; Peroxisome Proliferator; Orphan Nuclear; Orphan Receptor; Activated Receptor; Receptor; Nuclear Receptor ROR; Oxysterols Receptor; Vitamin D3 Receptor; NR2 SUPERFAMILY; Hepatocyte Nuclear Factor; Retinoic Acid Receptor RXR; Orphan Nuclear Receptor; Coup Transcription Factor; Nuclear receptor TLX; NR3 SUPERFAMILY; NR4 SUPERFAMILY; NR5 SUPERFAMILY; Estrogen Receptor; Steroid Hormone Receptor; Glucocorticoid Receptor; Steroidogenic Receptor; Progesterone Receptor; Androgen Receptor
References:
- Nagy L et al. (2006) Twenty years of nuclear receptors: Conference on Nuclear Receptors: from Chromatin to Disease. EMBO Rep. PMID 16729019